Reaction: phosphoenolpyruvate:imino-D-erythrose-4-phosphate C-(1-carboxyvinyl)transferase (phosphate hydrolysing, 2-carboxy-2-oxoethyl-forming)
KEGG reaction R06591

## Equation
Iminoerythrose 4-phosphate + Phosphoenolpyruvate + H2O <=> AminoDAHP + Orthophosphate

## Compounds
- H2O (C00001, H2O)
- Orthophosphate (C00009, H3PO4)
- Phosphoenolpyruvate (C00074, C3H5O6P)
- AminoDAHP (C12106, C7H14NO9P)
- Iminoerythrose 4-phosphate (C12215, C4H10NO6P)

## Substrate-product pairs
- AminoDAHP / Iminoerythrose 4-phosphate (RC01556)

## Pathways
- Biosynthesis of ansamycins (map01051)
- Biosynthesis of secondary metabolites (map01110)

## Orthologs
- 3,4-Dideoxy-4-amino-D-arabino-heptulosonate 7-phosphate synthase (rifH, K16019)

## Comment
- aminoDAHP synthase, RifH
